Organism: Homo sapiens

Regulation collected from pathway and interaction resources:
Signalling regulators without a cited paper, each acts on [this gene product]: GZMB [Fantom5, STRING, iTALK]
AR (Androgen receptor) regulates transcription of [this gene product] [HTRIdb; PMID 20610535]
E2F4 (Transcription factor E2F4) induces transcription of [this gene product] [DoRothEA-A, HTRI, HTRIdb, PAZAR, DoRothEA confidence A; PMID 11799066]
hsa-miR-98 targets the mRNA of [this gene product] [miRTarBase; PMID 22492871]
Binding partners, no direction known: DDOST [HINT, SPIKE; PMID 17353931, 35271311, 17145710]; FECH [HINT, IntAct; PMID 27599036, 33961781]; GNA11 [Cui2007, Wang]; MTNR1A [HPRD, SPIKE; PMID 17215244, 17145710]; PGRMC2 [HINT, HuRI, IntAct; PMID 35271311, 32296183]; POR [HINT, IntAct; PMID 21081644, 35271311]

Intercellular roles and location: extracellular, intracellular, receptor, secreted, transmembrane, transmembrane predicted

Target: PGRMC1
Identifier: O00264
Protein name: Membrane-associated progesterone receptor component 1